an N-(acyl)-sphingosyl-1,3-cyclic phosphate (cpd38481) in ModelSEED biochemistry

formula C4H5NO5PR2, charge -1; SMILES *C(=O)N[C@H]1COP(=O)([O-])O[C@@H]1*

Synonyms: CCPA(1-); N-(acyl)-sphingoid-1,3-cyclophosphate(1-); ceramide-1,3-cyclicphosphate(1-)

ChEBI 143892

Formed in:
- an N-(acyl)-sphingosylphosphoethanolamine <=> Aminoethanol + an N-(acyl)-sphingosyl-1,3-cyclic phosphate (rxn54906)
- an N-(acyl)-sphingosylphosphocholine <=> Choline + an N-(acyl)-sphingosyl-1,3-cyclic phosphate (rxn54907)